# GalR regulon

Organism: Bifidobacterium longum subsp. infantis ATCC 15697
Source: RegPrecise 3
Regulator type: Transcription factor
Size: 4 genes in 2 operons
Method: comparative genomics reconstruction; positions are relative to the first gene's start codon

Regulated operons:
- galE1. Site: TTGTGCG-(3)-ATGTTCG at -124 (score 7.7). Genes: galE1 (Blon_0538): UDP-glucose 4-epimerase (EC 5.1.3.2).
- galR-galT1-galK. Sites: ATGTGCG-(3)-TTGCGTG at -122 (score 6.5); GTGTGCG-(3)-ATGTTCA at -18 (score 7.5). Genes: galR (Blon_2064): Transcriptional regulator of galactose metabolism, DeoR family; galT1 (Blon_2063): Galactose-1-phosphate uridylyltransferase (EC 2.7.7.10); galK (Blon_2062): Galactokinase (EC 2.7.1.6).

Biological process: Galactose utilization
Regulator family: DeoR
Regulator locus tag: Blon_2064
Regulog: GalR - Bifidobacteriaceae
